Zinc-finger protein Y-linked (gene Zfy, UniProt B5TQY4, BMDBP02386, locus Xq34)

Organism: Bos taurus
Type: enzyme

Associated metabolites
Zinc